Stationed or Relocating: The Seesawing EMT/MET Determinants from Embryonic Development to Cancer Metastasis
Stationed or Relocating: The Seesawing EMT/MET Determinants from Embryonic Development to Cancer Metastasis. Chien-Hsiu Li, et al. Biomedicines. 2021 Sep;9(9):1265. PMC8472300, F8a

Simulated molecular network between EMT and MET. The simulation of molecular interactions between EMT or MET hallmarks and the related biological functions of participation was conducted through prediction methods, in which gene ontology is linked to cytoskeleton remodeling, metastasis, remodeling the microenvironment, and embryogenesis-related process. (MET- or EMT-related molecules were downloaded from GSEA datasets, and the analyzed interaction map results were output from the Ingenuity Pathway Analysis.).
